Organisms with evidence: Zea mays, Chlamydomonas reinhardtii, Arabidopsis thaliana, Chlorophyta, Ipomoea nil, Nicotiana tabacum, Triticum aestivum
Source: PlantCyc 17.0

Reaction steps:
1. uroporphyrinogen-III + 4 H+ => coproporphyrinogen III + 4 CO2 (EC 4.1.1.37)
   enzyme: uroporphyrinogen decarboxylase [Nicotiana tabacum], encoded by UROD; evidence: PMID 7599310. Note: A gene (UROD) encoding for the Nicotiana tabacum uroporphyrinogen decarboxylase was overexpressed and purified from E. coli extracts. The recombinant protein was demonstrated to have the predicted enzymatic activity and could catalyze the conversion of octacarboxylic porphyrin: uroporphyrinogen III, to the tetracarboxylic porphyrin: coproporphyrinogen III. The reaction involve successive decarboxylation steps; several reaction intermediates have been detected by HPLC which presumable represent the hepta-, hexa- and pentacarboxylic porphyrin intermediates. The exact sequence of decarboxylation events - if it exists - has not been specified.
   enzyme: uroporphryinogen decarboxylase [Zea mays], encoded by Zm00001d029074
2. coproporphyrinogen III + dioxygen + 2 H+ => protoporphyrinogen IX + 2 CO2 + 2 H2O (EC 1.3.3.3)
   enzyme: coproporphyrinogen III oxidase [Chlamydomonas reinhardtii], encoded by Cre02.g085450
   enzyme: coproporphyrinogen oxidase [Zea mays], encoded by Zm00001d026277; located in plastid stroma; evidence: PMID 20089766. Note: CPX2 does not have a transit peptide characteristic for plastid, and in assays using fluoresenct tagged-protein, is localized to mitochondria, and not plastids.
   enzyme: coproporphyrinogen III oxidase [Glycine max], encoded by G-9144; evidence: PMID 8219054. Note: The Glycine max gene CPO encodes for a coproporphyrinogen III oxidase (CPO) found in etioplasts. The gene was overexpressed in E. coli using a construct that mostly contains the coding sequence for the mature protein (pMACO2) and not the targeting sequence (contained in construct pMACO1). Whereas the protein molecular mass on SDS-PAGE gels was determined to be 37 kDa, its native molecular mass was assessed at 66 kDa, indicating that the native protein is a dimer, as was reported for the yeast and mouse liver enzymes [PMID 3516695, 2540974]. The enzyme was purified to homogeneity and studied for its catalytic properties. The pH optimum was assessed at 7.0 in potassium phosphate buffer compared to pH 7.4 and pH 7.6 for the rat liver and yeast enzymes, respectively [PMID 666752, 3516695].
   enzyme: coproporphyrinogen III oxidase [Arabidopsis thaliana], encoded by HEMF1 (AT1G03475); evidence: PMID 16244444, 1148187. Note: The Arabidopsis thaliana gene HEMF1 was heterologously expressed into the hemF Saccharomyces cerevisiae mutant strain lacking endogenous coproporphyrinogen III oxidase activity, and was shown to fully complement the mutation.
   enzyme: coproporphyrinogen oxidase [Zea mays], encoded by Zm00001d002358
3. protoporphyrinogen IX + 3 dioxygen => protoporphyrin IX + 3 hydrogen peroxide (EC 1.3.3.4)
   enzyme: protoporphyrinogen oxidase [Chlamydomonas reinhardtii], encoded by Cre09.g396300
   enzyme: protoporphyrinogen oxidase [Arabidopsis thaliana], encoded by PPOX (AT4G01690); evidence: PMID 8982084. Note: The Arabidopsis thaliana gene PPOX was heterologously expressed into the hemG E. coli mutant strain lacking the endogenous protoporphyrinogen oxidase enzyme, and was shown to fully complement the mutation.
   enzyme: protoporphyrinogen IX oxidase [Nicotiana tabacum], encoded by PPXII; inhibited by acifluorfen; evidence: PMID 9238074. Note: The Nicotiana tabacum gene PPXII which shared sequence similarities with other plant and bacterial protoporphyrinogen IX oxidases (PPOX) was expressed in E. coliand shown to indeed possess PPOX activity. This enzyme (isozyme II) was found to be located in mitochondria whilst another isoform (isozyme I, see protoporphyrinogen IX oxidase isozyme I), whose activity was unfortunately not confirmed, was found to be located in the plastids.
4. ATP + protoporphyrin IX + Mg2+ + H2O => 3 H+ + Mg-protoporphyrin IX + phosphate + ADP (EC 6.6.1.1)
   enzyme: magnesium chelatase [Nicotiana tabacum], encoded by G-9148 + G-9150; evidence: PMID 9418040, 11607197. Note: Mg-chelatase-catalyzed insertion of magnesium into protoporphyrin IX. Mg-chelatase is composed of both soluble and membrane-bound protein(s). In higher plants three proteins are necessary for the Mg chelation. In Nicotiana tabacum, the complex is formed of the three subunits: D, H and I (the corresponding proteins are called CHLD, CHLH and CHLI). The genes encoding for the three subunits have been heterologously expressed in Saccharomyces cerevisiae. Several mutant strains were generated containing various pairwise combinations of two of the three genes. Another strain contained all three Nicotiana genes. Only yeast extract of this latter strain contained Mg-chelatase activity, showing that all three subunits are required for activity of the complex. The emission spectra of the reaction products indicated the conversion of protoporphyrin IX to Mg-protoporphyrin IX (in fact Mg-protoporphyrin IX monoethyl ester was detected as a result of the activity of an endogenous yeast methyltransferase ) Activity of the complex was increased in the presence of ATP.
   enzyme: magnesium chelatase [Zea mays], encoded by oy1 (Zm00001d023536), l13, GRMZM2G043453_P01
   enzyme: magnesium chelatase [Chlamydomonas reinhardtii], encoded by Cre07.g325500
   enzyme: Mg chelatase [Arabidopsis thaliana], encoded by AT1G08520 + AT5G13630 + AT4G18480; located in chloroplast; evidence: PMID 12815718, 11842180, 11172074, 11607197. Note: Mg-chelatase-catalyzed insertion of magnesium into protoporphyrin IX. Mg-chelatase is composed of both soluble and membrane-bound protein(s). In higher plants three proteins are necessary for the Mg chelation. In Arabidopsis thaliana, the complex is thought to be formed of the three subunits: D, H and I (the corresponding proteins are called CHLD, CHLH and CHLI). Mutants with lesions in the I (cs mutant) and D (cch mutant) subunits have been shown to produce 74% and 28% of the magnesium protoporphyrin IX monoethyl ester, and the cch mutant was also shown to accumulate more protoporphyrin IX than wildtype. The enzymatic activities of the proteins constitutive of the magnesium chelatase complex in Arabidopsis thaliana largely remain to be confirmed by direct assays.
5. S-adenosyl-L-methionine + Mg-protoporphyrin IX => S-adenosyl-L-homocysteine + magnesium-protoporphyrin IX 13-monomethyl ester (EC 2.1.1.11)
   enzyme: magnesium protoporphyrin IX methyltransferase [Arabidopsis thaliana], encoded by CHLM (AT4G25080); evidence: PMID 11784318. Note: The Arabidopsis thaliana gene CHLM was heterologously expressed in E. coli and was shown to encode for a protein with magnesium protoporphyrin IX methyltransferase activity which catalyzes the conversion of Mg-protoporphyrin IX into methyl-Mg-protoporphyrin IX. This nuclear-encoded protein is translocated to the chloroplast. It is synthesized with an N-terminal chloroplastic targeting sequence which needs to be processed for the protein to be fully active.
6. magnesium-protoporphyrin IX 13-monomethyl ester + dioxygen + NADPH + H+ => 131-hydroxy-magnesium-protoporphyrin IX 13-monomethyl ester + NADP+ + H2O (EC 1.14.13.81)
   enzyme: magnesium protoporphyrin IX monomethyl ester cyclase [Arabidopsis thaliana], encoded by CHL27 (AT3G56940); located in thylakoid membrane; evidence: PMID 14673103, 3202840. Note: Arabidopsis thaliana mutants (chl27-as)affected in the AtCHL27 gene accumulate magnesium-protoporphyrin IX monomethyl ester (MgPMME) whilst the major compounds in extracts of wildtype plants was identified as protochlorophyllide (Pchlide), demonstrating that those mutant plants are blocked at the cyclase step. The aerobic cyclase reaction involves three proposed steps including i) the stereospecific hydroxylation of the methyl-esterified ring C propionate followed by ii) the oxidation of the alcohol to the corresponding ketone; the activated methylene group reacts with the γ-meso carbon of the porphyrin nucleus in an oxidative reaction involving the removal of two H to yield ring E. Although the study of the chl27-as mutants could not dismiss the involvement of AtCHL27 in regulatory rather than chemical functions, the predicted iron-containing active site and conserved cysteines of AtCHL27 suggests an involvement in the latter.
7. 131-hydroxy-magnesium-protoporphyrin IX 13-monomethyl ester + NADPH + H+ + dioxygen => 131-oxo-magnesium-protoporphyrin IX 13-monomethyl ester + NADP+ + 2 H2O (EC 1.14.13.81)
   enzyme: magnesium protoporphyrin IX monomethyl ester cyclase [Arabidopsis thaliana], encoded by CHL27 (AT3G56940); located in thylakoid membrane; evidence: PMID 14673103, 3202840. Note: Arabidopsis thaliana mutants (chl27-as)affected in the AtCHL27 gene accumulate magnesium-protoporphyrin IX monomethyl ester (MgPMME) whilst the major compounds in extracts of wildtype plants was identified as protochlorophyllide (Pchlide), demonstrating that those mutant plants are blocked at the cyclase step. The aerobic cyclase reaction involves three proposed steps including i) the stereospecific hydroxylation of the methyl-esterified ring C propionate followed by ii) the oxidation of the alcohol to the corresponding ketone; the activated methylene group reacts with the γ-meso carbon of the porphyrin nucleus in an oxidative reaction involving the removal of two H to yield ring E. Although the study of the chl27-as mutants could not dismiss the involvement of AtCHL27 in regulatory rather than chemical functions, the predicted iron-containing active site and conserved cysteines of AtCHL27 suggests an involvement in the latter.
8. 131-oxo-magnesium-protoporphyrin IX 13-monomethyl ester + dioxygen + NADPH => 3,8-divinyl protochlorophyllide a + NADP+ + 2 H2O (EC 1.14.13.81)
   enzyme: magnesium protoporphyrin IX monomethyl ester cyclase [Arabidopsis thaliana], encoded by CHL27 (AT3G56940); located in thylakoid membrane; evidence: PMID 14673103, 3202840. Note: Arabidopsis thaliana mutants (chl27-as)affected in the AtCHL27 gene accumulate magnesium-protoporphyrin IX monomethyl ester (MgPMME) whilst the major compounds in extracts of wildtype plants was identified as protochlorophyllide (Pchlide), demonstrating that those mutant plants are blocked at the cyclase step. The aerobic cyclase reaction involves three proposed steps including i) the stereospecific hydroxylation of the methyl-esterified ring C propionate followed by ii) the oxidation of the alcohol to the corresponding ketone; the activated methylene group reacts with the γ-meso carbon of the porphyrin nucleus in an oxidative reaction involving the removal of two H to yield ring E. Although the study of the chl27-as mutants could not dismiss the involvement of AtCHL27 in regulatory rather than chemical functions, the predicted iron-containing active site and conserved cysteines of AtCHL27 suggests an involvement in the latter.
9. 3,8-divinyl protochlorophyllide a + NADPH + H+ + hν => NADP+ + chlorophyllide a2 (EC 1.3.1.33)
   no enzyme is linked to this step in the database

Genes (21): UROD, Zm00001d029074, Cre02.g085450, Zm00001d026277, G-9144, HEMF1, Zm00001d002358, Cre09.g396300, PPOX, PPXII, G-9148, G-9150, oy1, Cre07.g325500, AT1G08520, AT5G13630, AT4G18480, l13, GRMZM2G043453_P01, CHLM, CHL27

The pathway described above is: 3,8-divinyl-chlorophyllide a biosynthesis I (aerobic, light-dependent)

Identifier: CHLOROPHYLL-SYN
Pathway class: Chlorophyllide a Biosynthesis
Linked pathways: uroporphyrinogen-III -> tetrapyrrole biosynthesis I (from glutamate)
Expected taxonomic range: Rhodophyta; Euglenozoa; Bacteria; Viridiplantae
References: PMID 20127142, 7889936, 1392602, 15632054

Summary:
General Information: Chlorophyll is a green photosynthetic pigment found in photosynthetic plants, algae, and bacteria. Its name is derived from ancient Greek: chloros = green and phyllon = leaf. Chlorophyll absorbs mostly in the blue and, to a lesser extent, red portions of the electromagnetic spectrum, hence its intense green color. There are several variants of chlorophyll (for example, see chlorophyll cycle for the biosynthesis of chlorophyll b and bacteriochlorophyll a biosynthesis for the biosynthesis of bacteriochlorophyll a). T This pathway describes the formation of chlorophyllide a, an important intermediate in the biosynthesis of all chlorophylls. About This Pathway The biosynthetic pathway of chlorophylls begins with the condensation of eight molecules of 5-aminolevulinate (ALA, originating from L-glutamate) to uroporphyrinogen-III, the first cyclic tetrapyrrole (see tetrapyrrole biosynthesis I (from glutamate)). This compound is then sequentially converted to protoporphyrin IX, which is the branch-point intermediate to hemes and chlorophylls. The incorporation of Mg2+ into protoporphyrin IX occurs at the next step, resulting in the formation of Mg-protoporphyrin IX (MgP). A methyl transferase subsequently converts MgP into magnesium-protoporphyrin IX 13-monomethyl ester (MgPMME), which is the substrate for a cyclase reaction, involving molecular oxygen. The cyclase forms 3,8-divinyl protochlorophyllide a, an intermediate that contains a fifth ring (ring E), characteristic of all chlorophylls. Finally, a combined action by 3,8-divinyl protochlorophyllide a 8-vinyl-reductase (NADPH) and protochlorophyllide reductase//NADPH dehydrogenase results in the light-dependent formation of chlorophyllide a. This biosynthetic pathway, which occurs in all aerobic photosynthetic organisms, has been described through genetic analysis of bacterial mutants and in vitro reconstitution of individual reactions [PMID 9442890, 12242396, 14617630].
